Regulon: T-box(Thr) regulon
Species: Streptococcus pyogenes M1 GAS
Database: RegPrecise 3
Biological process: Amino acid metabolism
Effector: Thr-tRNA
Regulator family: RF00230
Regulog: T-box(Thr) - Streptococcaceae
Regulator type: RNA regulatory element
Size: 1 genes in 1 operons
Method: comparative genomics reconstruction; positions are relative to the first gene's start codon

Regulated operons:
Operon thrS
  Element: CTATAATTATCTTGA... at -397 (score 75.8)
  thrS (SPy0517): Threonyl-tRNA synthetase (EC 6.1.1.3)
